Candidate Mus musculus genes, from OCR of the figure and alias matching: Vdac1, Il11, Ym

Caption: Pathway diagram of succinate metabolic disorder induced by BPAF and the in vitro siRNA approach effect of VDAC1
Paper: VDAC1 Intervention Alleviates Bisphenol AF-Induced Succinate Metabolism Dysregulation and Inflammatory Responses. Xinyu Hong, et al. Pharmaceuticals (Basel). 2025 Nov;18(11). PMC12655664, F7
Pathway figure: VDAC1 Intervention Alleviates Bisphenol AF-Induced Succinate Metabolism Dysregulation and Inflammatory Responses
